RPPH1 (Homo sapiens): relations recorded in Comparative Toxicogenomics Database
This database curates links between chemicals and genes. Its gene-to-gene pairs are inferred by rule, often only because both genes are linked to the same chemical, so the cited papers may not show a direct effect.

RPPH1 has its state changed by AQP7 [PMID 11972053, 32406909]; AQP9 [PMID 11972053, 19341753, 32406909]; AS3MT [PMID 28537708, 32406909]; CTSL [PMID 23968587, 32406909]; GSTO1 [PMID 16930657, 32406909]; PNP [PMID 12928150, 19248796, 32406909]; SLCO1B1 [PMID 16479312, 32406909].
RPPH1 is affected by 17beta-estradiol [PMID 23019147]; 2,3,7,8-tetrachlorodibenzodioxine [PMID 20106945, 29704546]; 4,4'-sulfonyldiphenol [PMID 25912373]; CH-223191 [PMID 29704546]; arsenite(3-) [PMID 32406909]; benzo[a]pyrene [PMID 20106945, 21632981]; bisphenol A [PMID 32387340]; cisplatin [PMID 27392435, 27594783]; doxorubicin [PMID 29803840]; methylmercury chloride [PMID 28001369]; picene [PMID 32251684]; quercetin [PMID 21632981]; sodium arsenite [PMID 22714537]; valproic acid [PMID 25979313].
RPPH1 is in a complex with G3BP1.